Reaction: H(+) + NADPH + an ultra-long-chain di-unsaturated 3-oxo-fatty-acyl-[acp] = NADP(+) + a (3R)-3-hydroxyacyl-[acp domain within a fatty acid synthase]
Mass and charge balanced.

The same reaction in each source database:
- MetaCyc: a (3R)-3-hydroxyacyl-[acp domain within a fatty acid synthase] + NADP+ <= a 3-oxoacyl-[acp domain within a fatty acid synthase] + NADPH + H+

Names: fatty-acid synthase system; fatty-acyl-CoA synthase system
EC numbers: 2.3.1.85 (fatty-acid synthase system); 2.3.1.86 (fatty-acyl-CoA synthase system)
Source identifiers: MetaCyc RXN66-645
MetaNetX MNXR165365
